Protein TsgA (tsgA, b3364, UniProt P60778)

Organism: Escherichia coli K-12 MG1655
General function: transmembrane transport

Gene Ontology:
Function: integral component of plasma membrane; response to selenite ion; transmembrane transport